MNXR136548: rbs_597

Reaction: Tre-EIIBC (MNXM7822) + YpqE-EIIA-phosphate (MNXM7885) = Tre-EIIBC-phosphate (MNXM7823) + YpqE-EIIA (MNXM7884)
Not balanced or not checked.

The same reaction in each source database:
- ModelSEED rxn11195 (rbs_597): Tre-EIIBC + YpqE-EIIA-phosphate = Tre-EIIBC-phosphate + YpqE-EIIA
